Possible Homo sapiens genes, matched automatically to the figure's text: MIR762, MIR29A, RUNX2, ALK

Caption: miRs regulate vascular medial calcification. miRs play an integral role in regulating vascular medial calcification by initiating vascular smooth muscle transition to calcifying vascular cells that express the master osteoblast transcription factors, Runx2 and osterix. These osteoblast-like cells also express alkaline phosphatase and elaborate bone matrix. Smooth muscle cell transdifferentiation occurs concomitant with the downregulation of smooth muscle cell contractile proteins. Calcifying smooth muscle cells generate matrix vesicles that contribute to vascular medial calcification by serving as a nucleation site for calcium phosphate. These matrix vesicles may also carry miRs that regulate phenotype in other cells. miRs also inhibit osteoclastogenesis and likely limit the bone resorptive capacity of osteoclast-like cells in the vessel wall to promote vascular calcification. This system has significant redundancy, and several miRs target the same protein or signaling pathway.
Paper: MicroRNAs Regulate Vascular Medial Calcification. Jane A. Leopold. Cells. 2014 Dec;3(4):963-980. PMC4276909, F1
Pathway figure: miRs regulate vascular medial calcification
